Pathway: NAD(+) biosynthesis
Organism: Staphylococcus aureus (strain MW2)

Class: Cofactor biosynthesis

Sub-pathway: deamido-NAD(+) from nicotinate D-ribonucleotide
Step 1 of 1: Probable nicotinate-nucleotide adenylyltransferase, gene nadD (MW1545), UniProt P65503, EC 2.7.7.18
  nicotinate beta-D-ribonucleotide + ATP + H(+) = deamido-NAD(+) + diphosphate [RHEA:22860]
  Evidence for the pathway: by sequence model

Sub-pathway: NAD(+) from deamido-NAD(+) (ammonia route)
Step 1 of 1: NH(3)-dependent NAD(+) synthetase, gene nadE (MW1853), UniProt P65507, EC 6.3.1.5
  deamido-NAD(+) + NH4(+) + ATP = AMP + diphosphate + NAD(+) + H(+) [RHEA:21188]
  Evidence for the pathway: by sequence model
